RARA-RXRA complex
Homo sapiens, CORUM

Retinoids bind to six distinct nuclear receptors in mammals, altering the transcriptional activity of these transcription factors from repressors to activators of gene expression. The retinoic acid receptors (RARs) and retinoid X receptors mediate both the organismal and cellular effects of intracellular retinoic acids.

Synonyms: NR1B1-NR2B1 complex
Functions: regulation of DNA-templated transcription; cellular response to hormone stimulus; cellular response to retinoic acid
Drugs: Using electrophoretic supershift assays, it was shown that alitretinoin (9-cis retinoic acid) activates complex formation and transcription activity of the RARA-RXRA complex (PMID: 1323763). Using electrophoretic supershift assays, CHIP assays and luciferase activity assays in human cell lines, it was shown that all-trans retinoic acid (tretinoin) activates complex formation and transcription activity of the RARA-RXRA complex (PMID: 18585997). Using luciferase activity assays in human cell lines, it was shown that at highest concentrations, bexarotene (LGD1069) activates transcription activity of the RARA-RXRA complex (PMID: 18585997).
Cell line: in vitro
Purification: electrophoretic mobility shift assay
Reference: PMID 1310350

Subunits (2):
- RARA (retinoic acid receptor alpha): Retinoic acid receptor alpha
- RXRA (retinoid X receptor alpha): Retinoic acid receptor RXR-alpha
